# IRX4 (iroquois homeobox 4)

Organism: Homo sapiens
Source: CollecTRI2
Regulator class: DNA-binding transcription factor
Content: signed links from curated resources and from text mining of abstracts (ExTRI2); counts in brackets are statements of an increase or a decrease

Activated targets (9):
- SOX2 (SRY-box transcription factor 2): ExTRI2, GEREDB; PMID 19111617, 32820157
- MYH1 (myosin heavy chain 1): GEREDB; PMID 10024241
- PROM1 (prominin 1): ExTRI2 (3 up, 0 down); PMID 32820157
- EGFR (epidermal growth factor receptor): ExTRI2; PMID 32820157
- NANOG (Nanog homeobox): ExTRI2 (4 up, 0 down); PMID 32820157
- HAND1 (heart and neural crest derivatives expressed 1): ExTRI2; PMID 11238910
- NOTCH1 (notch receptor 1): ExTRI2; PMID 32820157
- KCND2 (potassium voltage-gated channel subfamily D member 2): ExTRI2; PMID 18815185
- ALDH1A1 (aldehyde dehydrogenase 1 family member A1): ExTRI2; PMID 32820157

Repressed targets (2):
- SLIT1 (slit guidance ligand 1): GEREDB, NTNU Curated; PMID 12571096
- IRX2 (iroquois homeobox 2): ExTRI2; PMID 11238910

Targets with no sign in the literature, given a positive sign by the database's default rules (3):
- CD69 (CD69 molecule): ExTRI2; PMID 32894817
- CRYAB (crystallin alpha B): ExTRI2; PMID 32894817
- IL32 (interleukin 32): ExTRI2; PMID 32894817
